# (R)-5-Phosphomevalonate
KEGG compound C01107
Also called: (R)-5-Phosphomevalonic acid; (R)-Mevalonic acid 5-phosphate

## Properties
Formula: C6H13O7P
Exact mass: 228.0399
Mol weight: 228.14

## Reactions
ATP + (R)-Mevalonate <=> ADP + (R)-5-Phosphomevalonate (R02245, EC 2.7.1.36)
ATP + (R)-5-Phosphomevalonate <=> ADP + (R)-5-Diphosphomevalonate (R03245, EC 2.7.4.2)
(R)-5-Phosphomevalonate + ATP <=> Isopentenyl phosphate + ADP + Orthophosphate + CO2 (R10561, EC 4.1.1.99)
(R)-5-Phosphomevalonate <=> trans-Anhydromevalonate 5-phosphate + H2O (R12894, EC 4.2.1.182)

## Pathways
Terpenoid backbone biosynthesis (map00900)
Metabolic pathways (map01100)
Biosynthesis of secondary metabolites (map01110)

## Modules
C5 isoprenoid biosynthesis, mevalonate pathway (M00095)
C5 isoprenoid biosynthesis, mevalonate pathway, archaea (M00849)

## Classification
Lipids > FA  Fatty acyls > FA01 Fatty Acids and Conjugates > FA0105 Hydroxy fatty acids

## Cross-references
PubChem: 4339
LIPIDMAPS: LMFA01050415
KNApSAcK: C00007304
PDB-CCD: PMV[PDBj]
NIKKAJI: J956.436E
